MNXR199098: gangliotriaosylceramide-II3-sulfate N-acetylgalactosaminohydrolase

Reaction: N-acetyl-D-galactosamine (MNXM1105933) + beta-D-3-sulfogalactosyl-(1->4)-beta-D-glucosyl-(1<->1')-N-acylsphing-4-enine (MNXM738649) = Gangliotriaosylceramide-II3 sulfate (MNXM1562506) + H2O (WATER)
Not balanced or not checked.
Compounds:
- N-acetyl-D-galactosamine (MNXM1105933; chebi:28037), C8H15NO6, charge 0, SMILES CC(=O)N[C@H]1C(O)O[C@H](CO)[C@H](O)[C@@H]1O
- beta-D-3-sulfogalactosyl-(1->4)-beta-D-glucosyl-(1<->1')-N-acylsphing-4-enine (MNXM738649; chebi:78426), C31H55NO16S*, charge -1, SMILES [*]C(=O)N[C@@H](CO[C@@H]1O[C@H](CO)[C@@H](O[C@@H]2O[C@H](CO)[C@H](O)[C@H](OS(=O)(=O)[O-])[C@H]2O)[C@H](O)[C@H]1O)[C@H](O)/C=C/CCCCCCCCCCCCC
- Gangliotriaosylceramide-II3 sulfate (MNXM1562506; keggC:C22467), C39H69N2O21S*, charge 0, SMILES [*]C(=O)N[C@@H](CO[C@@H]1O[C@H](CO)[C@@H](O[C@@H]2O[C@H](CO)[C@H](O[C@@H]3O[C@H](CO)[C@H](O)[C@H](O)[C@H]3NC(C)=O)[C@H](OS(=O)(=O)O)[C@H]2O)[C@H](O)[C@H]1O)[C@H](O)/C=C/CCCCCCCCCCCCC
- H2O (WATER; mnx:WATER), H2O, charge 0, SMILES [H]O[H]
EC numbers: 3.2.1.52 (beta-N-acetylhexosaminidase)

The same reaction in each source database:
- KEGG R12963 (gangliotriaosylceramide-II3-sulfate N-acetylgalactosaminohydrolase): Gangliotriaosylceramide-II3 sulfate + H2O <=> Lactosylceramide sulfate + N-Acetyl-D-galactosamine
